Possible Homo sapiens genes, matched automatically to the figure's text: MAPK14, MAPK3, MAPK8, MAPK11, MAPK13, MAPK12, MAPK1, MAPK9, MAPK10, MAK, LTBP1, TGFB1, TGFB2, TGFB3

Caption: Sensing of the cell wall/extracellular matrix (ECM) in yeast and animal cells. A. Wsc1 is a cell wall integrity (CWI) sensor in yeast. Features shared by all five known CWI sensors are the presence of a head group, which is a cysteine-rich domain for Wsc1, a highly mannosylated serine/threonine-rich (STR) domain, a transmembrane domain and a short cytosolic tail, which interacts directly with the GDP/GTP exchange factor Rom1/2. The latter activates the small GTPase Rho1. Rho1-GTP then interacts with protein kinase C, which in turn activates a MAPK signalling cascade leading to changes in the expression of genes controlling cell cycle progression and cell wall deposition and remodelling. The STR domain acts a Hookean spring, the elastic stretching of which, as a result of cell wall deformation, leads to the activation of the signalling pathway. Cell wall deformation also promotes the clustering of the Wsc1 sensor, which enhances the signalling capacity of the system (modified from ). B. Mechanical activation of latent Transforming Growth Factor (TGF) β in animal fibroblast cells. TGF-ß1 is secreted as a homodimer together with its latency-associated propeptide (LAP), which is cleaved in the trans-Golgi, but remains non-covalently attached also after secretion (). This association keeps TGF-ß1 in a latent state. The LAP domain dimer is, with one end, covalently attached (disulfide bonds) to a 120–160 kDa latent TGF-β-binding protein (LTBP-1 in fibroblasts), which is part of the ECM, and with its opposite end, connected to the actin cytoskeleton, since it associates, through its RGD sequence, with αν integrins. In the presence of a compliant ECM, actin-myosin contraction will not induce a conformation change in the LAP and TGFβ remains latent (left panel). In the presence of a stiff ECM, however, a strain-induced conformational change of the LAP domain will occur, which triggers the release of active TGF-ß1 and te activation of its receptor (adapted from ).
Paper: Cell wall integrity signaling in plants: Malectin-domain kinases and lessons from other kingdoms. Verónica G. Doblas, et al. Cell Surf. 2018 Sep;3:1-11. PMC7389452, F3
Pathway figure: Sensing of the cell wall/extracellular matrix (ECM) in yeast and animal cells
